EC 1.1.1.334: methylecgonone reductase

Reaction catalysed:
- ecgonine methyl ester + NADP(+) = ecgonone methyl ester + NADPH + H(+)
Comments:
- The enzyme from the plant Erythroxylum coca catalyzes the penultimate step in the biosynthesis of cocaine.
- In vivo the reaction proceeds in the opposite direction.
- With NADH instead of NADPH the reaction rate is reduced to 14%.
- The enzyme also reduces tropinone, nortropinone and 6-hydroxytropinone but with lower reaction rates.
Class: Oxidoreductases (EC 1.-.-.-) > Acting on the CH-OH group of donors (EC 1.1.-.-) > With NAD(+) or NADP(+) as acceptor (EC 1.1.1.-)
Rhea reactions: ecgonine methyl ester + NADP(+) = ecgonone methyl ester + NADPH + H(+) (RHEA:34211)
Pathways recorded on its proteins:
- Alkaloid biosynthesis; tropane alkaloid biosynthesis (1)

Swiss-Prot proteins (2 in 2 organisms):
- Erythroxylum coca (Coca plant): E7C196
- Erythroxylum novogranatense (Peruvian coca) (Erythroxylum coca var. novogranatense): MecgoR (A0A9E8M491)
